Organism: Leptospira interrogans serogroup Icterohaemorrhagiae serovar Lai (strain 56601)

Member: Bifunctional protein FolD, gene folD (LA_1865), UniProt Q8F523, EC 1.5.1.5, 3.5.4.9
  (6R)-5,10-methylene-5,6,7,8-tetrahydrofolate + NADP(+) = (6R)-5,10-methenyltetrahydrofolate + NADPH [RHEA:22812]
  (6R)-5,10-methenyltetrahydrofolate + H2O = (6R)-10-formyltetrahydrofolate + H(+) [RHEA:23700]
  Evidence for the pathway: by sequence model
Member: Serine hydroxymethyltransferase, gene glyA (LA_1409), UniProt Q8F6A0, EC 2.1.2.1
  (6R)-5,10-methylene-5,6,7,8-tetrahydrofolate + glycine + H2O = (6S)-5,6,7,8-tetrahydrofolate + L-serine [RHEA:15481]
  Cofactors: pyridoxal 5'-phosphate
  Location: Cytoplasm
  Evidence for the pathway: by sequence model

Pathway: tetrahydrofolate interconversion (one-carbon metabolism) in Leptospira interrogans serogroup Icterohaemorrhagiae serovar Lai (strain 56601).
